Equation: (6R)-L-erythro-5,6,7,8-tetrahydrobiopterin + L-tyrosine + O2 = (4aS,6R)-4a-hydroxy-L-erythro-5,6,7,8-tetrahydrobiopterin + L-dopa
Participants:
- (6R)-L-erythro-5,6,7,8-tetrahydrobiopterin [sapropterin]: CHEBI:59560; formula C9H15N5O3, charge 0; SMILES C[C@H](O)[C@H](O)[C@H]1CNc2nc(N)[nH]c(=O)c2N1
- L-tyrosine [L-tyrosine zwitterion]: CHEBI:58315; formula C9H11NO3, charge 0; SMILES [NH3+][C@@H](Cc1ccc(O)cc1)C(=O)[O-]
- O2 [dioxygen]: CHEBI:15379; formula O2, charge 0; SMILES O=O
- (4aS,6R)-4a-hydroxy-L-erythro-5,6,7,8-tetrahydrobiopterin [4a-hydroxy-L-erythro-5,6,7,8-tetrahydrobiopterin]: CHEBI:15642; formula C9H15N5O4, charge 0; SMILES C[C@H](O)[C@H](O)[C@H]1CNC2=NC(N)=NC(=O)[C@]2(O)N1
- L-dopa [L-dopa zwitterion]: CHEBI:57504; formula C9H11NO4, charge 0; SMILES [NH3+][C@@H](Cc1ccc(O)c(O)c1)C(=O)[O-]
Reaction SMILES (left to right): [H][C@]1([C@@H](O)[C@H](C)O)CNC2=C(N1)C(=O)N/C(N)=N\2.[NH3+][C@@H](CC1=CC=C(O)C=C1)C(=O)[O-].O=O>>C[C@H](O)[C@H](O)[C@H]1CNC2=NC(N)=NC(=O)[C@]2(O)N1.[NH3+][C@@H](CC1=CC=C(O)C(O)=C1)C(=O)[O-]
Status: approved, chemically balanced.

Enzymes curated in Swiss-Prot (12 proteins, 12 organisms):
- Caenorhabditis elegans: cat-2 (P90986; experimental; PMID:21087208)
- Homo sapiens (Human): TH (P07101; physiological direction left-to-right; experimental; PMID:15287903, PMID:1680128, PMID:17391063, PMID:24753243, PMID:34922205, PMID:8528210)
- Oncorhynchus mykiss (Rainbow trout) (Salmo gairdneri): th (A0A060X6Z0; experimental; PMID:9721717)
- Rattus norvegicus (Rat): Th (P04177; physiological direction left-to-right; experimental; PMID:10933781, PMID:11922614)
- Anguilla anguilla (European freshwater eel) (Muraena anguilla): th (O42091)
- Bos taurus (Bovine): TH (P17289; physiological direction left-to-right; by similarity)
- Caenorhabditis briggsae: cat-2 (A8X3V8)
- Canis lupus familiaris (Dog) (Canis familiaris): TH (Q76IQ3; physiological direction left-to-right; by similarity)
- Drosophila melanogaster (Fruit fly): ple (P18459)
- Mus musculus (Mouse): Th (P24529; physiological direction left-to-right; by similarity)
- Phasianidae sp. (Quail): TH (P11982)
- Schistosoma mansoni (Blood fluke): TH (O17446)

Literature: PMID:9721717, PMID:9228951, PMID:21087208, PMID:8101641, PMID:9753429

Enzyme classification: EC 1.14.16.2, tyrosine 3-monooxygenase
Gene Ontology function: GO:0004511 tyrosine 3-monooxygenase activity
Cross-references: Reactome R-HSA-209823.2; MetaCyc TYROSINE-3-MONOOXYGENASE-RXN; KEGG R07212
Rhea entry RHEA:18201.
